Reaction: 2 Deethylatrazine + Oxygen <=> 2 Deisopropyldeethylatrazine + 2 Acetone
KEGG reaction R05568

## Equation
2 Deethylatrazine + Oxygen <=> 2 Deisopropyldeethylatrazine + 2 Acetone

## Compounds
Oxygen (C00007, O2)
Acetone (C00207, C3H6O)
Deethylatrazine (C06559, C6H10ClN5)
Deisopropyldeethylatrazine (C06560, C3H4ClN5)

## Substrate-product pairs
Deethylatrazine / Deisopropyldeethylatrazine (RC00444)
Acetone / Deethylatrazine (RC01425)

## Pathways
Atrazine degradation (map00791)
Microbial metabolism in diverse environments (map01120)

## Enzymes
(EC 1.14.15.-)

## Comment
Deethylatrazine monooxygenase
